dGMP (cpd00296) in ModelSEED biochemistry

formula C10H12N5O7P, charge -2, mass 346.0; SMILES Nc1nc2c(ncn2[C@H]2C[C@H](O)[C@@H](COP(=O)([O-])[O-])O2)c(=O)[nH]1; InChIKey LTFMZDNNPPEQNG-KVQBGUIXSA-L

Synonyms: 2'-Deoxyguanosine 5'-monophosphate; 2'-Deoxyguanosine 5'-phosphate; 2'-dG-5'-MP; 2'-deoxy-5'-O-phosphonatoguanosine; 2'-deoxyguanosine 5'-monophosphate; 2'-deoxyguanosine 5'-phosphate; 2'-deoxyguanosine-5'-phosphate; Deoxyguanosine monophosphate

KEGG C00362; MetaCyc DGMP; ChEBI 57673; BiGG dgmp

Formed in:
- H2O + dGTP => PPi + H+ + dGMP (rxn01351, EC 3.6.1.-, 3.6.1.19)
- ATP + Deoxyguanosine <=> ADP + H+ + dGMP (rxn01444, EC 2.7.1.113)
- dGMP [inside] <=> dGMP [outside] (rxn08322)
- H2O + dGDP => Phosphate + H+ + dGMP (rxn09517, EC 3.6.1.6)
- H+ [outside] + dGMP [outside] <=> H+ [inside] + dGMP [inside] (rxn29862)
- H2O + ATP => PPi + H+ + dGMP (rxn38855, EC 3.6.1.19)
- GDP => GTP + dGMP (rxn41180, EC 2.7.4.M1)
- UTP + Deoxyguanosine <=> UDP + H+ + dGMP (rxn41512)
- 2 H2O + dGTP => 2 Phosphate + 2 H+ + dGMP (rxn43551)
- NAD [outside] + dGMP [inside] <=> NAD [inside] + dGMP [outside] (rxn55858)
Consumed in:
- H2O + dGMP => Phosphate + Deoxyguanosine (rxn01445, EC 3.1.3.5)
- ATP + dGMP <=> ADP + dGDP (rxn01509, EC 2.7.4.12, 2.7.4.8)
- 337.2 ATP + 17.7 dCMP + 32.3 dAMP + 17.7 dGMP + 32.3 dTMP <=> 337.2 ADP + 337.2 Phosphate + 100 DNA (rxn11296)
- H2O + dGMP => Guanine + deoxyribose-5-phosphate (rxn54353)
- GTP + dGMP <=> GDP + dGDP (rxn55202)
- dGTP + dGMP <=> 2 dGDP (rxn55203)
- dGMP + TTP <=> dGDP + dTDP (rxn55205)
- ATP + L-Aspartate + dGMP <=> ADP + Phosphate + 2 H+ + (2S)-2-amino-2'-deoxyadenylo-succinate (rxn56361)
- Inosine + dGMP <=> IMP + Deoxyguanosine (rxn56741)